Zearalenone
Micropogonias undulatus, Comparative Toxicogenomics Database, MeSH D015025

Zearalenone binds to protein:
- ESR1, ESR2A, ESR2B (PMID 15001543)
